Osbpl8 (MGI:MGI:2443807)
Organism: Mus musculus
Type: Gene Ontology causal activity model

Annotated activities:
- Osbpl8 acts causally upstream of or within negative regulation of cell migration [PMID 21441927]
- Osbpl8 acts causally upstream of or within positive regulation of phosphatidylinositol 3-kinase/protein kinase B signal transduction [PMID 21441927]
- Osbpl8 acts causally upstream of or within positive regulation of insulin receptor signaling pathway [PMID 21441927]
- Osbpl8 acts causally upstream of or within protein localization to nuclear pore [PMID 21441927]
- Osbpl8 has protein binding; input Exoc7 [PMID 21441927]
Other statements:
- Osbpl8 (located in nuclear membrane) [PMID 22683860]